Hexachlorocyclohexane
Sparus aurata, Comparative Toxicogenomics Database, MeSH D001556

Hexachlorocyclohexane results in increased expression of protein:
- TLR9, TNF (PMID 18757214)
